Organism: Buchnera aphidicola subsp. Schizaphis graminum (strain Sg)

Sub-pathway: (R)-lactate from methylglyoxal
Step 2 of 2: Hydroxyacylglutathione hydrolase, gene gloB (BUsg_238), UniProt Q08889, EC 3.1.2.6
  an S-(2-hydroxyacyl)glutathione + H2O = a 2-hydroxy carboxylate + glutathione + H(+) [RHEA:21864]
  Cofactors: Zn(2+)
  Evidence for the pathway: by sequence model

Pathway: methylglyoxal degradation (secondary metabolite metabolism) in Buchnera aphidicola subsp. Schizaphis graminum (strain Sg).
